ModelSEED biochemistry: EC 3.4.-

8 reactions.

N6,N6,N6-Trimethyl-L-lysine + Protein <=> H2O + Protein N6,N6,N6-trimethyl-L-lysine
  ubiquitin thiolesterase otubain-like protein, rxn06646; EC 3.4.-.-; not balanced as written (MI:C:-3/H:-5/N:-1/O:-2)
Biocytin + Peptide <=> Holo-[carboxylase]
  ubiquitin thiolesterase otubain-like protein, rxn06806; EC 3.4.-.-; not balanced as written (MI:C:-3/H:-7/N:-1/O:-3)
N6,N6,N6-Trimethyl-L-lysine + 2 Protein <=> 2 H2O + Protein N6,N6,N6-trimethyl-L-lysine
  R04313, rxn11598; EC 3.4.-.-; KEGG R04313; not balanced as written (MI:C:-7/H:-9/N:-3/O:-4/R:-2)
Biocytin + 2 Peptide <=> 2 H2O + Holo-[carboxylase]
  R04869, rxn15498; EC 3.4.-.-; KEGG R04869; not balanced as written (MI:C:-7/H:-9/N:-3/O:-4/R:-2)
H2O + peptidoglycan D-alanyl-DAP crosslink <=> peptidoglycan tetrapeptide, glycan chain 1 + peptidoglycan tetrapeptide, glycan chain 2
  RXN0-3461.c, rxn26052; EC 3.4.-.-; MetaCyc RXN0-3461
H2O + peptidoglycan D-alanyl-DAP crosslink <=> peptidoglycan tetrapeptide, glycan chain 1 + peptidoglycan tetrapeptide, glycan chain 2
  RXN0-3461.p, rxn26053; EC 3.4.-.-; MetaCyc RXN0-3461; obsolete duplicate of rxn26052
H2O + peptidoglycan DAP-DAP crosslink <=> peptidoglycan tetrapeptide, glycan chain 2 + peptidoglycan tripeptide, glycan chain 1
  RXN0-5407.c, rxn26336; EC 3.4.-.-; MetaCyc RXN0-5407; not balanced as written (MI:C:-38/H:-56/N:-4/O:-24/R:-2|CI:2)
H2O + peptidoglycan DAP-DAP crosslink <=> peptidoglycan tetrapeptide, glycan chain 2 + peptidoglycan tripeptide, glycan chain 1
  RXN0-5407.p, rxn26337; EC 3.4.-.-; MetaCyc RXN0-5407; not balanced as written (MI:C:-38/H:-56/N:-4/O:-24/R:-2|CI:2); obsolete duplicate of rxn26336